Annexin A5 (gene ANXA5, UniProt P08758, HMDBP02106, locus 4q26-q28|4q27); also called Anchorin CII, Annexin V, Annexin-5, CBP-I, Calphobindin I, Endonexin II, Lipocortin V, PAP-I, PP4, Placental anticoagulant protein 4, Placental anticoagulant protein I, Thromboplastin inhibitor, VAC-alpha, Vascular anticoagulant-alpha

Organism: Homo sapiens
General function: Involved in calcium ion binding
Specific function: This protein is an anticoagulant protein that acts as an indirect inhibitor of the thromboplastin-specific complex, which is involved in the blood coagulation cascade
Domains: Annexin (PF00191)

Associated metabolites:
Calcium

Gene Ontology:
Function: lipid binding; phospholipid binding; cation binding; calcium-dependent phospholipid binding; metal ion binding; binding; ion binding; calcium ion binding
Process: regulation of coagulation; regulation of multicellular organismal process; negative regulation of coagulation; regulation of biological process; biological regulation

References:
PMID 14702039, PMID 15815621, PMID 15489334, PMID 19608861, PMID 16916647, PMID 19413330, PMID 18083107, PMID 15242332, PMID 2968983, PMID 2964863, PMID 2963810, PMID 2455636, PMID 2967291, PMID 2967495, PMID 7958998, PMID 8034319, PMID 2532007, PMID 8249278, PMID 2957692, PMID 2974032, PMID 2147412, PMID 2148156, PMID 1311770, PMID 9398511, PMID 9435213